Drug group: Aminophylline
KEGG drug group DG01062

Class
- Respiratory system agent
- DG01616  Xanthine derivative
- DG01609  Xanthine-type bronchodilator
- Metabolizing enzyme substrate
- DG01892  CYP1A2 substrate

Members
- D00227  Aminophylline (USP/INN)
- D05429  Aminophylline hydrate (JP19)  <JP>
- D11630  Aminophylline dihydrate  <US>

Comment
- ATC code: R03DA05
